# Nalmefene hydrochloride hydrate (JAN)
KEGG drug D10812
Also called: Nalmefene hydrochloride dihydrate; Selincro (TN)

[Properties]
* Formula: C21H25NO3. HCl. 2H2O
* Exact mass: 411.1813
* Mol weight: 411.92

[Efficacy]
* Antialcohol dependence, Narcotic antagonist, Opioid receptor partial agonist/antagonist

[Targets]
* OPRK1
* OPRM1
* OPRD1

[Pathways of the targets]
* Neuroactive ligand-receptor interaction (hsa04080)
* Morphine addiction (hsa05032)

[Class]
* Analgesic
* DG01586  Opioid receptor antagonist
* DG01587  Opioid receptor agonist/antagonist

[Classification]
* Anatomical Therapeutic Chemical (ATC) classification > N NERVOUS SYSTEM > N07 OTHER NERVOUS SYSTEM DRUGS > N07B DRUGS USED IN ADDICTIVE DISORDERS > N07BB Drugs used in alcohol dependence > N07BB05 Nalmefene
* USP drug classification > Anti-Addiction/Substance Abuse Treatment Agents > Opioid Reversal Agents > Nalmefene
* Therapeutic category of drugs in Japan > 1  Agents affecting nervous system and sensory organs > 11  Agents affecting central nervous system > 119  Miscellaneous > 1190  Miscellaneous
* Drug groups > Analgesic > DG01586  Opioid receptor antagonist > DG00998  Nalmefene
* Drug groups > Analgesic > DG01587  Opioid receptor agonist/antagonist > DG00998  Nalmefene
* Target-based classification of drugs > G Protein-coupled receptors > Rhodopsin family > Opioid > OPRM1
* Target-based classification of drugs > G Protein-coupled receptors > Rhodopsin family > Opioid > OPRK1
* Target-based classification of drugs > G Protein-coupled receptors > Rhodopsin family > Opioid > OPRD1
* New drug approvals in Europe [br08329.html] > European public assessment reports (EPAR) authorised medicine
* New drug approvals in Japan [br08318.html] > Drugs with new active ingredients

[Comment]
* Therapeutic category: 1190
* ATC code: N07BB05
* Chemical structure group: DG00998
* Product (DG00998): D02104<US> D10812<JP>

[Cross-references]
* CAS: 1228646-70-5
* PubChem: 319075072
